Organism: Bos taurus
Type: enzyme

## Associated metabolites
Chlorine

Protein: Chloride channel accessory 4 (gene CLCA4, UniProt Q3SYU0, BMDBP01841)